Severe drought

Organism: Oryza sativa
Source: Plant Reactome R-OSA-9928831

Under severe drought conditions, a delay in flowering is caused by ABA-dependent processes. High ABA levels induce the OsABF1 bZIP transcription factor expression, a flowering repressor (Zhang et al., 2016). The activity of OsABF1 depends upon OsWRKY104, creating an ABA-dependent floral repressive module. Drought stress and ABA also induce the expression of RCN1 via bZIP transcription factors (Wang et al., 2020).
Evidence (PubMed): 26945049, 37147799, 32970268, 29401229, 33341945

Part of: Flowering under drought stress

Steps (the source gives no order; links and order are inferred where one step's product is used by another):

Step 1: Expression of RCN1
Outputs: RCN1 (Os11g0152500)
Compartment: nucleoplasm
Activators (+): OsAREB8 (BZIP46) | OsBZ8 (Os01g0658900)
Drought delays the heading time partially by inducing RCN1 via an ABA signaling pathway that includes OsAREB1 and OSBZ8 (Wang et al., 2020).
Evidence (PubMed): 32970268
Next: step 2

Step 2: Translocation of RCN1
Reaction: RCN1 (Os11g0152500) [nucleoplasm] -> RCN1 (Os11g0152500) [cytosol]
Next: step 3

Step 3: Formation of RCN:14-3-3 tetramer
Reaction: 2 GF14C + 2 RCN1 (Os11g0152500) -> RCN:14-3-3 tetramer
Compartment: cytosol
Where:
  RCN:14-3-3 tetramer = complex of 2 GF14C, 2 RCN1 (Os11g0152500)
Next: step 4

Step 4: Translocation of RCN:14-3-3 tetramer
Reaction: RCN:14-3-3 tetramer [cytosol] -> RCN:14-3-3 tetramer [nucleoplasm]
Next: step 5

Step 5: Formation of florigen repression complex
Reaction: RCN:14-3-3 tetramer + 2 Phosphorylated FD1 (Os09g0540800) -> Florigen repression complex
Compartment: nucleoplasm
RICE CENTRORADIALIS 1 (RCN1) interacts with 14–3-3 proteins and transcription factor OsFD1 to form a florigen repression complex that suppresses flowering transition in rice (Wang et al., 2020).
Where:
  Phosphorylated FD1 (Os09g0540800): with phosphorylated residue
  Florigen repression complex = complex of RCN:14-3-3 tetramer, 2 Phosphorylated FD1 (Os09g0540800)
Evidence (PubMed): 37147799, 29401229, 32970268, 33341945

Step 6: Expression of ABF1
Outputs: ABF1 (BZIP12)
Compartment: nucleoplasm
Under severe drought conditions, high ABA levels induce the expression of the flowering repressor gene OsABF1 (Zhang et al., 2016)
Evidence (PubMed): 26945049
Next: step 8

Step 7: Expression of WRKY104
Outputs: WRKY104 (Os11g0117400)
Compartment: nucleoplasm
OsABF1 suppresses Ehd1 expression through activating OsWRKY104 transcription in response to drought stress (Zhang et al., 2016).
Evidence (PubMed): 26945049
Next: step 8

Step 8: Expression of Ehd1
Outputs: Ehd1
Compartment: nucleoplasm
Negative regulators: ABF1 (BZIP12) | WRKY104 (Os11g0117400)
OsABF1 represses the expression of Ehd1 to delay flowering under severe drought conditions (Vicentini et al., 2023).
Evidence (PubMed): 26945049, 37147799

Members (8): BZIP12, BZIP46, EHD1, GF14C, Os01g0658900, Os09g0540800, Os11g0117400, Os11g0152500